L-leucine biosynthesis in Clostridium beijerinckii (strain ATCC 51743 / NCIMB 8052) (Clostridium acetobutylicum)

Class: Amino-acid biosynthesis

Sub-pathway: L-leucine from 3-methyl-2-oxobutanoate
Step 2 of 4: 3-isopropylmalate dehydratase large subunit, gene leuC (Cbei_0214), UniProt A6LPX4, EC 4.2.1.33
  (2R,3S)-3-isopropylmalate = (2S)-2-isopropylmalate [RHEA:32287]
  Cofactors: [4Fe-4S] cluster
  Function: Catalyzes the isomerization between 2-isopropylmalate and 3-isopropylmalate, via the formation of 2-isopropylmaleate.
  Evidence for the pathway: by sequence model
Step 2 of 4: 3-isopropylmalate dehydratase small subunit, gene leuD (Cbei_0215), UniProt A6LPX5, EC 4.2.1.33
  (2R,3S)-3-isopropylmalate = (2S)-2-isopropylmalate [RHEA:32287]
  Function: Catalyzes the isomerization between 2-isopropylmalate and 3-isopropylmalate, via the formation of 2-isopropylmaleate.
  Evidence for the pathway: by sequence model
